glutathione degradation

Organism: Saccharomyces cerevisiae S288C
Source: YeastCyc 27.5

Identifier: PWYQT-4432
Pathway class: Cofactor, Carrier, and Vitamin Degradation
Part of: superpathway of glutathione metabolism (truncated γ-glutamyl cycle)
Linked pathways: glutathione -> glutathione biosynthesis
Evidence: computational, experimental
References: PMID 12620619, 11169096, 11672438

Summary:
The tripeptide glutathione (GSH: L-γ-glutamyl-L-cysteinylglycine) is a prevalent intracellular thiol that is able to act as a cellular redox buffer due to its low redox potential (as reviewed in [PMID 12702279]). GSH is involved in many biological processes including: protein and DNA synthesis; amino acid transport; enzyme regulation; protection of cells against reactive oxygen compounds and free radicals, xenobiotics and heavy metals (as reviewed in [PMID 12702279]). GSH can also be used as a source of sulfur and cysteine in [PMID 1674526, 10514563].

Although GSH biosynthesis is well characterized in yeast, the pathway(s) of GSH degradation are not yet fully characterized. Plants and animals are known to metabolize GSH via the γ-glutamyl cycle, but the presence of this complete cycle in yeast and other microorganisms is still open to debate [PMID 5076]. 

Saccharomyces cerevisiae is believed to hydrolyze GSH to its constitutive amino acids glutamate, cysteine and glycine in two steps catalyzed by the vacuolar-membrane-bound enzymes, γ-glutamyl transpeptidase (Ecm38p) and cysteinylglycine dipeptidase (CGase), respectively [PMID 6143574, 11672438]. Ecm38p catalyzes the cleavage and transfer of the γ-glutamyl moiety from GSH to an acceptor amino acid (or its hydrolysis to glutamate) and the release of cysteinylglycine. Cellular levels of Ecm38p are low in the presence of ammonium ions as the sole nitrogen source, but they are increased in the presence of other nitrogen sources, such as amino acids and urea [PMID 6102906]. Ecm38p production is derepressed during nitrogen starvation [PMID 9202464]. CGase is proposed to hydrolyze the cysteinylglycine to the amino acids cysteine and glycine. Although enzymatic activity for CGase was observed in S. cerevisiae, the open reading frame for CGase has yet to be identified in S. cerevisiae. 

S. cerevisiae also has been proposed to have an alternative pathway for degrading GSH that involves a novel GSH degradosomal protein complex comprised of the three gene products Dug1p, Dug2p, and Dug3p [PMID 17179087].

Reactions in order:
1. glutathione + a proteinogenic amino acid => L-cysteinylglycine + an α-(γ-L-glutamyl)-L-amino acid (EC 2.3.2.2; RXN-6601)
   enzyme: gamma-glutamyltransferase, encoded by ECM38 (YLR299W)
2. L-cysteinylglycine + H2O => L-cysteine + glycine (EC 3.4.13.18; RXN-6622)
   enzyme: Cys-Gly metallodipeptidase, encoded by DUG1 (YFR044C); cofactors: Zn2+, Mn2+; Km L-cysteinylglycine 400 µM; evidence: experimental, PMID 19346245, 17179087, 22277648. Note: Dug1p is a member of the metallopeptidase M20A family  Catalytic parameter in the presence of Zn2+ [PMID 19346245]  Km = 0.8 mM Kcat = 76.9 s^-1

Genes (2): ECM38, DUG1
